Pathway figure: G1 cell cycle checkpoints
Paper: Regulation of G1 Cell Cycle Progression. David A. Foster, et al. Genes Cancer. 2010 Nov;1(11):1124-1131. PMC3092273, F4
Candidate Homo sapiens genes, from OCR of the figure and alias matching: TGFB2, TGFB3, MTOR, TGFB1

Caption: G1 cell cycle checkpoints. Progression through G1 of the cell cycle is shown as having 3 major obstacles for which specific genetic alterations need to occur during tumorigenesis. After completing mitosis, the first obstacle is passing R where cells avoid quiescence. Passage of this site is dependent on growth factor instructions or, in the case of a cancer, a mutation to Ras or another component of the Ras pathway that leads to cyclin D expression. After passing R, the next obstacle involves the activation of signals that indicate sufficient nutrients for the cell to double in mass. We refer to this site as the “cell growth” checkpoint. A focal point of this checkpoint is mTOR, which suppresses TGF-β signaling, which stimulates the expression of p27Kip1, which suppresses cyclin E–CDK2.
